Enzyme: Deleted entry
EC 3.5.1.27
Class: Hydrolases > Acting on carbon-nitrogen bonds, other than peptide bonds > In linear amides

## Comment
* Deleted entry: N-formylmethionylaminoacyl-tRNA deformylase. The activity is covered by EC 3.5.1.88, peptide deformylase

## History
* EC 3.5.1.27 created 1972, deleted 2014
